Mechanisms of gene conversion by double-strand break repair
Mechanisms of Ectopic Gene Conversion. P.J. Hastings. Genes (Basel). 2010 Dec;1(3):427-439. PMC3758752, F1

Mechanisms of gene conversion by double-strand break repair. The ends of a broken DNA molecule (A) are processed by exonucleolytic resection of the 5' end to give a 3' overhanging tail (B). This tail is coated by the Rad51 recombinase and then invades a homologous donor sequence forming a D-loop (C). The 3'-end in the D-loop primes DNA synthesis that copies the homologous sequence (D). At this point there are two different possible routes: In a pathway called synthesis-dependent strand-annealing (SDSA), the extended 3'-end is dissociated from the D-loop (E). It might then anneal to the 3' tail from the other side of the break, because the extended sequence is now complementary to that 3'-end (F). After gap-filling and ligation we are left with an unchanged donor molecule and a repaired molecule that carries sequence copied from the donor (G). Where the site of the original break was bridged, donor sequence is in both strands. Where sequence copied from the donor has annealed to the other 3'-end, there is heteroduplex, having one strand from the donor sequence and one from the damaged molecule. Resolution of heteroduplex is described in . SDSA is the major mode of recombinational repair of double-strand breaks in somatic cells. It does not lead to crossing over. In an alternative process called the double Holliday junction pathway, the 3'-end from the other side of the break anneals to the displaced strand in the D-loop (H), generating a double Holliday junction (I). As shown, the double Holliday junction can be resolved by endonuclease or by helicase and topoisomerase to give the same non-crossover configuration (G). Alternatively, the double Holliday junction can be resolved endonucleolytically to form a cross-over (not shown). Each line represents a nucleotide chain or strand of DNA. The damaged molecule is shown as red and the donor (undamaged) molecule, as well as sequences copied from it, are shown in black. New DNA synthesis is shown as dotted lines. Polarity is indicated by half arrows on 3' single-strand ends.
